benzo(k)fluoranthene
Fundulus heteroclitus, Comparative Toxicogenomics Database, MeSH C022921

Benzo(k)fluoranthene results in increased expression of mRNA:
- CYP1A, CYP1B1, CYP1C1 (PMID 20471113)

Benzo(k)fluoranthene results in increased activity of protein:
- CYP1A (PMID 20471113)

Benzo(k)fluoranthene results in increased expression of protein:
- CYP1A (PMID 19758578)

Interactions in context:
- AHR2 protein affects the susceptibility to benzo(k)fluoranthene (PMID 20605646)
